EC 4.2.1.165: chlorophyllide a 31-hydratase (BRENDA) (part 1 of 2)
Reaction: 3-deacetyl-3-(1-hydroxyethyl)bacteriochlorophyllide a = 3-deacetyl-3-vinylbacteriochlorophyllide a + H2O
Class: Lyases > Carbon-oxygen lyases > Hydro-lyases
Synonyms: 2-vinyl bacteriochlorophyllide hydratase, 3-vinyl hydratase, bchF, CT1421
KEGG pathways: Biosynthesis of secondary metabolites; Porphyrin metabolism
MetaCyc pathways: bacteriochlorophyll a biosynthesis; bacteriochlorophyll b biosynthesis

Protein in Chlorobaculum tepidum: bchF (H2VFK0) [Lange 2015a, Frigaard 2003]; studied in [Harada 2015a]; bchV (Q8KBL0) [Lange 2015b, Harada 2015b, Teramura 2016, Teramura 2018]
Natural substrates and products in Chlorobaculum tepidum: 3-vinyl-bacteriochlorophyllide a + H2O -> 3-devinyl-3-(1-hydroxyethyl)-bacteriochlorophyllide a [Lange 2015a]; chlorophyllide a + H2O -> 3-devinyl-3-(1-hydroxyethyl)-chlorophyllide a [Lange 2015a, Teramura 2016, Teramura 2018]; in bacteriochlorophyll a biosynthesis, 3-vinyl bacteriochlorophyllide a hydratase BchF converts the 3-hydroxyethyl group on pyrrole ring A into a 3-acetyl group [Lange 2015a]; BchF catalyzes the hydration of hypomethylated bacteriochlorophyllide species to produce R-stereochemistry at C-31 [Frigaard 2003]; a 3-(1-hydroxyethyl) bacteriochlorophyllide a -> a 3-vinyl bacteriochlorophyllide a + H2O [Lange 2015b]; 3-vinyl bacteriochlorophyllide a + H2O -> (31RS)-3-(1-hydroxyethyl) bacteriochlorophyllide a (high activity, preferred substrate) [Harada 2015b]; 3-vinyl bacteriochlorophyllide c + H2O -> (31RS)3-(1-hydroxyethyl) bacteriochlorophyllide c [Harada 2015b]; 3-vinyl bacteriochlorophyllide d + H2O -> (3RS)-3-(1-hydroxyethyl) bacteriochlorophyllide d (low activity, the enzyme converts [E,M], [E,E], [E,P], and [E,I] variants, stereochemistry, overview) [Harada 2015b]; 3-vinyl-8,12-diethyl-bacteriochlorophyllide d + H2O -> (31R)-(1-hydroxyethyl)-8,12-diethyl-bacteriochlorophyllide d [Harada 2015b]; 3-vinyl-8-ethyl-12-methyl-bacteriochlorophyllide d + H2O -> (31R)-(1-hydroxyethyl)-8-ethyl-12-methyl-bacteriochlorophyllide d [Harada 2015b]; 3-vinyl-8-isobutyl-12-ethyl-bacteriochlorophyllide d + H2O -> (31RS)3-(1-hydroxyethyl) bacteriochlorophyllide d [Harada 2015b]; 3-vinyl-8-propyl-12-ethyl-bacteriochlorophyllide d + H2O -> (3RS)3-(1-hydroxyethyl)-8-propyl-12-ethyl-bacteriochlorophyllide d [Harada 2015b]; 3-deacetyl-3-vinyl-bacteriochlorophyllide a + H2O -> 3-deacetyl-3-(1-hydroxyethyl)-bacteriochlorophyllide a [Teramura 2016, Teramura 2018]
Substrates and products in Chlorobaculum tepidum: 3-vinyl-8,12-diethyl-bacteriochlorophyllide d + H2O -> (31R)-(1-hydroxyethyl)-8,12-diethyl-bacteriochlorophyllide d [Harada 2015a]; 3-vinyl-8-ethyl-12-methyl-bacteriochlorophyllide d + H2O -> (31R)-(1-hydroxyethyl)-8-ethyl-12-methyl-bacteriochlorophyllide d [Harada 2015a]; 3-vinyl-8-propyl-12-ethyl-bacteriochlorophyllide d + H2O -> (31R)-(1-hydroxyethyl)-8-propyl-12-ethyl-bacteriochlorophyllide d [Harada 2015a]; chlorophyllide a + H2O -> (31R)-3-(1-hydroxyethyl)-chlorophyllide a (product: formation of R-enantiomer at the 1-hydroxyethyl group is predominantly synthesized) [Harada 2015a]; coupled enzymatic assays of BchF and BchC are initiated in an anoxic chamber, using either crude cellular BchF and BchC extracts or alternatively a BchF extract and the purified BchC protein, with dithionite as an artificial electron donor (NAD+/NADP+ in in vivo assays), dithiothreitol, ATP, and an ATP-regenerating system (creatine phosphate and creatine phosphokinase) for the analysis of BchC (EC 1.1.1.396) substrate specificity, overview [Lange 2015b]; in vitro activity measurements with crude enzyme extract [Harada 2015b]; the secondary alcoholic hydroxy group is requisite for chlorosomal aggregation and biosynthesized by hydrating the 3-vinyl group of their precursors through chlorophyllide a 31-hydratase and 3-vinyl bacteriochlorophyllide d 31-hydratase. The enzyme catalyzes stereoselective hydration of zinc 3-vinyl-8-ethyl-12-methyl-bacteriopheophorbide c to the zinc (31R)-bacteriopheophorbide c homologue, with a slight amount of the (31S)-epimeric species. R-stereoselectivity is observed in the BchF-hydration of zinc 3-vinyl-8-ethyl-12-ethyl-bacteriopheophorbides c. The wild-type strain gives almost exclusively (31R)-epimers of 8-ethyl-12-methyl-(R[E,M]BChl c) and 8,12-diethyl-BChl c (R[E,E]BChl c), approximately 90% (31R)- and 10% (31S)-epimers of 8-propyl-12-ethyl-BChl c (R[P,E]BChl c and S[P,E]BChl c), and entirely 31S-epimer of 8-isobutyl-12-ethyl-BChl c (S[I,E]BChl c), 4% 31S-epimers in the total amount of BChl c homologues [Teramura 2016]; 12-methylated 3-vinyl bacteriochlorophyllide d + H2O -> ? (the enzyme forms a 31-epimeric mixture of Zn-R/S[E,E]bacteriopheophorbide d) [Teramura 2018]; 3-vinyl bacteriochlorophyllide d + H2O -> (3R)-(1-hydroxyethyl) bacteriochlorophyllide d + (3S)-(1-hydroxyethyl) bacteriochlorophyllide d (reaction mixture of Zn-3V-[E,M] or Zn-3V-[E,E]/[P,E]/[I,E]bacteriopheophorbide d homologues, overview) [Teramura 2018]
Substrates and products in Chlorobaculum tepidum: 8-methylated 3-vinyl bacteriochlorophyllide d + H2O -> ? (the enzyme forms Zn-R[P,E]bacteriopheophorbide d as a major product and Zn-S[P,E]bacteriopheophorbide d as a minor one) [Teramura 2018]; both BchF and BchV from Chlorobaculum tepidum catalyze in vitro hydration of the 3-vinyl group of Zn-3V-[E,M]bacteriopheophorbide d. The reaction of Zn-3V-[E,E]bacteriopheophorbide d, the 121-methylated derivative of Zn-3V-[E,M]bacteriopheophorbides d, shows two products assigned to a 31-epimeric mixture of Zn-R/S[E,E]bacteriopheophorbide d. The R-epimeric product is predominant. Zn-3V-[P,E]bacteriopheophorbide d, the homologue methylated at the 82-position of Zn-3V-[E,E]bacteriopheophorbide d as a substrate gives similar results to that of Zn-3V-[E,E]bacteriopheophorbide d. Both BchF and BchV hydrate Zn-3V-[P,E]bacteriopheophorbide d stereoselectively and produce Zn-R[P,E]bacteriopheophorbide d as a major product and Zn-S[P,E]bacteriopheophorbide d as a minor one. With one more 82-methylated pigment, Zn-3V-[I,E]bacteriopheophorbide d, both BchF and BchV hydrate the 3-vinyl group of the substrate. No activity of BchF or BchV with Zn-3V-[I,E]bacteriopheophorbide c, the 20-methylated derivative of Zn-3V-[I,E]bacteriopheophorbide d. BchF and BchV can recognize the Pi-conjugated system as their substrate and 17,18-dihydrogenation of porphyrin to chlorin Pi-system is necessary for the substrate of BchF- and BchV-hydration, BchF is active with chlorin and bacteriochlorin in the Pi-conjugate, while BchV is only active with chlorin in the Pi-conjugate, both do not use the porphyrin Pi-conjugate, overview [Teramura 2018]
Metals and ions in Chlorobaculum tepidum: Zn2+ (required, substrate-bound) [Teramura 2018]
Inhibitors (-) in Chlorobaculum tepidum: further methylation at the 82- and 20-positions suppresses the in vitro hydration of the 3-vinyl group by the BchF/V hydratases [Teramura 2018]
Function in Chlorobaculum tepidum: physiological function (deficiency in BchF impairs the production of both bacteriochlorophyllide a and bacteriochlorophyllide c.Pigment analyses of the BchF inactivated mutant, which still has BchV as a sole hydratase, shows higher ratios of S-epimeric bacteriochlorophyll c than the wild-type strain. The heightened prevalence of S-stereoisomers in the mutant is more remarkable at lower light intensities and causes a red shift of the chlorosomal Qy absorption band leading to advantages for light-energy transfer) [Harada 2015a]; metabolism (BchF may specifically be required for bacteriochlorophyll a biosynthesis) [Frigaard 2003]; physiological function (in the bacteriochlorophyll a biosynthetic pathway, hydration of the C-3 vinyl group is catalyzed by BchF. Chlorobium tepidum gene bchF complements Rhodobacter capsulatus strains defective in specific steps of bacteriochlorophyll a biosynthesis) [Frigaard 2003]; physiological function (bacteriochlorophyll a requires formation of a 3-hydroxyethyl group on pyrrole ring A that is subsequently converted into a 3-acetyl group by 3-vinyl bacteriochlorophyllide a hydratase (BchF) followed by 3-hydroxyethyl bacteriochlorophyllide a dehydrogenase (BchC)) [Lange 2015b]; malfunction (pigment analyses of the bchF-inactivated mutant, which still has BchV as a sole hydratase, show higher ratios of S-epimeric bacteriochlorophyll c than the wild-type strain, while the bchV-mutant possessing only BchF showed a significant decrease of the S-epimers and accumulations of C3-vinyl BChl c species. In BChl a biosynthesis, the C3-vinyl group of a precursor of BChl a is hydrated by BchF, and the C3-1-hydroxyethyl group is then oxidized to the acetyl moiety by BchC) [Harada 2015b]; metabolism (proposed biosynthetic pathways of bacteriochlorophyllides a and c focused on Chlorobaculum tepidum BchF- and BchV-catalyzed reactions, overview) [Harada 2015b]; physiological function (photosynthetic green sulfur bacteria inhabit anaerobic environments with very low-light conditions. Stereochemical conversion of C3-vinyl group to 1-hydroxyethyl group in bacteriochlorophyll c by the hydratases BchF and BchV (EC 4.2.1.169) for adaptation of green sulfur bacteria to limited-light environments. The pigment possess a hydroxy group at the C31 position that produces a chiral center with R- or S-stereochemistry and the C31-hydroxy group serves as a connecting moiety for the self-aggregation) [Harada 2015b]; malfunction (deletion of bchF gene affects the composition of 31R/S-epimers in composite BChls c: the bchF-deleted mutant has nearly 100% R-stereochemistry in [E,M]- and [E,E]BChl c, 9-12% S-stereochemistry in [P,E]BChl c, and nearly 100% S-stereochemistry in [I,E]BChl c) [Teramura 2016]
Function in Chlorobaculum tepidum: metabolism (enzyme involvement in the biosynthetic pathways of BChl c homologues and epimers, overview) [Teramura 2016]; physiological function (the photosynthetic green sulfur bacterium Chlorobaculum tepidum produces bacteriochlorophyll (BChl) c pigments bearing a chiral 1-hydroxyethyl group at the 3-position, which self-aggregate to construct main light-harvesting antenna complexes, chlorosomes. Chlorobaculum tepidum grown under a low limited light intensity increases the S-epimeric BChls c (6% of the total amount) and bathochromically shifts the red-most (Qy) absorption band of chlorosomal BChl c self-aggregates, which improves the efficiency of the excited energy transfer to an acceptor in chlorosomal envelopmental proteins. The enhancement of the S-epimers is explained by the fact that the transcriptional level of bchV gene is upregulated under low light conditions) [Teramura 2016]; malfunction (further methylation at the 82- and 20-positions suppresses the in vitro hydration of the 3-vinyl group by the BchF/V hydratases. In vivo experiments with bchF-deleted mutants show considerably lower levels of bacteriochlorophyll a than the wild-type strain) [Teramura 2018]; physiological function (a chlorosome is a large and efficient light-harvesting antenna system found in some photosynthetic bacteria. This system comprises self-aggregates of bacteriochlorophyll (BChl) c, d, or e possessing a chiral 1-hydroxyethyl group at the 3-position, which plays a key role in the formation of the supramolecule. Biosynthesis of chlorosomal pigments involves stereoselective conversion of 3-vinyl group to 3-(1-hydroxyethyl) group facilitated by a 3-vinyl hydratase. This 3-vinyl hydration also occurs in BChl a biosynthesis, followed by oxidation that introduces an acetyl group at the 3-position catalyzed by 3-vinyl hydratases. Analysis of the biosynthetic pathway of BChl a and other chlorosomal pigments considering the substrate specificity and stereoselectivity, and comparisons of by 3-vinyl hydratases derived from green sulfur bacteria, overview. The green sulfur bacterium Chlorobaculum tepidum synthesizes three types of chlorophyllous pigments: Chl aPD (Chl a esterified with DELTA2,6-phytadienol), BChl a, and BChl c. The core part of chlorosomes in Chlorobaculum tepidum consists of self-aggregates of BChl c molecules, which are a mixture of 31R/S-epimers as well as a mixture of 82-and 121-methylated homologues. In the cells, the chiral 31-carbon of BChl c species possessing the 8-ethyl group, 8-ethyl-12-methyl-([E,M]), and 8,12-diethyl-([E,E])BChls c, exclusively shows R-stereochemistry. The single 82-methylated species, 8-propyl-12-ethyl-([P,E])bacteriochlorophyll c, is a 9:1 mixture of 31R- and 31S-epimers, and bacteriochlorophyll c species with one more 82-methylation, 8-isobutyl-12-ethyl-([I,E])bacteriochlorophyll c, predominantly produces a 31S-epimer. Both BchF and BchV can hydrate the 3-vinyl group of chlorophyllide a as a substrate of the hydratases in the bacteriochlorophyll a biosynthetic pathway. Both BchF and BchV play a role in bacteriochlorophyll a biosynthesis, but BchF has a lower substrate specificity to the precursors of bacteriochlorophyll a than BchV) [Teramura 2018]
Localisation in Chlorobaculum tepidum: membrane (integral membrane protein, four putative membrane-spanning helices comprising the transmembrane segments Ile23-Tyr42,Thr56-Glu77, Phe94-Gln113, and His118-Gln140) [Lange 2015a]; membrane (integral transmembrane protein, the enzyme contains four putative membrane-spanning helices comprising the transmembrane segments Ile23-Tyr42, Thr56-Glu77, Phe94-Gln113, and His118-Gln140) [Lange 2015b]; membrane [Teramura 2016]
Variants in Chlorobaculum tepidum: reconstitution of a bacteriochlorophyll formation pathway consisting of dark-operative protochlorophyllide oxidoreductase, BchF, and BchC, with chlorin 3-hydroxyethyl chlorophyllide as a natural substrate identified for BchC. Modification of the isocyclic E ring, omission of the central magnesium ion, zinc as an alternative metal ion, and a non-reduced B ring system are tolerated by BchC. According to this broadened in vitro activity, the chlorin 3-hydroxyethyl chlorophyllide a is identified as a natural substrate of BchC in a reconstituted pathway consisting of dark-operative protochlorophyllide oxidoreductase, BchF, and BchC. The established reaction sequence allows for an additional new branching point for the synthesis of bacteriochlorophyll a [Lange 2015b]; bchF deletion mutant, mutant phenotype with altered pigment biosynthesis, detailed overview [Harada 2015b]
Subunits in Chlorobaculum tepidum: x * 25000, SDS-PAGE, 20008, calculated [Lange 2015a]; x * 20008, sequence calculation, x * 25000, recombinant His6-tagged enzyme, SDS-PAGE [Lange 2015b]
Molecular weight in Chlorobaculum tepidum: 25000 Da [Lange 2015a]
pH optimum in Chlorobaculum tepidum: 7.8 (assay at) [Teramura 2018]
Temperature optimum in Chlorobaculum tepidum: 35 °C (assay at) [Teramura 2018]
Cloning in Chlorobaculum tepidum: expression in Escherichia coli [Lange 2015a]; gene bchF, the enzyme is encoded in an operon, bchF-bchC-bchX,with two other single-copy genes required for BChl a biosynthesis [Frigaard 2003]; gene bchF, recombinant expression of His6-tagged enzyme in Escherichia coli strain BL21(DE3) [Lange 2015b]; gene bchF, phylogenetic analysis, recombinant expression in Escherichia coli strain Bl21(DE3), quantitative RT-PCR expression analysis [Harada 2015b]; gene bchF, recombinant overexpression in Escherichia coli strain BL21(DE3) [Teramura 2018]
Purification in Chlorobaculum tepidum: the recombinant His6-tagged enzyme from Escherichia coli strain BL21(DE3) is efficiently isolated by detergent solubilization and ultracentrifugation from the host membrane fraction [Lange 2015b]
Names used in Chlorobaculum tepidum: 2-vinyl bacteriochlorophyllide hydratase (UniProt) [Frigaard 2003]; 3-vinyl hydratase [Frigaard 2003]; bchF [Frigaard 2003, Lange 2015b, Harada 2015b, Teramura 2016, Teramura 2018]; CT1421 [Frigaard 2003]; CT1421 (gene locus) [Frigaard 2003]; 3-vinyl bacteriochlorophyllide a hydratase [Lange 2015b]; 31-hydratase [Teramura 2016]; bacterial 3-vinyl hydratase [Teramura 2018]

Protein in Chloracidobacterium thermophilum: Cabther_B0080 (G2LJR9) [Teramura 2018, Cardona 2016]
Natural substrates and products in Chloracidobacterium thermophilum: 3-deacetyl-3-vinyl-bacteriochlorophyllide a + H2O -> 3-deacetyl-3-(1-hydroxyethyl)-bacteriochlorophyllide a [Teramura 2018]; a 3-(1-hydroxyethyl) bacteriochlorophyllide d -> a 3-vinyl bacteriochlorophyllide d + H2O (when 3V-bacteriochlorophyllide a is used as a substrate, the enzyme is effective in in vitro hydration) [Teramura 2018]; chlorophyllide a + H2O -> 3-devinyl-3-(1-hydroxyethyl)-chlorophyllide a [Teramura 2018]
Substrates and products in Chloracidobacterium thermophilum: 3-vinyl bacteriochlorophyllide d + H2O -> (3R)-(1-hydroxyethyl) bacteriochlorophyllide d + (3S)-(1-hydroxyethyl) bacteriochlorophyllide d (reaction mixture of Zn-3V-[E,M] or Zn-3V-[E,E]/[P,E]/[I,E]bacteriopheophorbide d homologues, overview) [Teramura 2018]
Metals and ions in Chloracidobacterium thermophilum: Zn2+ (required, substrate-bound) [Teramura 2018]
Function in Chloracidobacterium thermophilum: physiological function (a chlorosome is a large and efficient light-harvesting antenna system found in some photosynthetic bacteria. This system comprises self-aggregates of bacteriochlorophyll (BChl) c, d, or e possessing a chiral 1-hydroxyethyl group at the 3-position, which plays a key role in the formation of the supramolecule. Biosynthesis of chlorosomal pigments involves stereoselective conversion of 3-vinyl group to 3-(1-hydroxyethyl) group facilitated by a 3-vinyl hydratase. This 3-vinyl hydration also occurs in BChl a biosynthesis, followed by oxidation that introduces an acetyl group at the 3-position catalyzed by 3-vinyl hydratases. Analysis of the biosynthetic pathway of BChl a and other chlorosomal pigments considering the substrate specificity and stereoselectivity, and comparisons of by 3-vinyl hydratases derived from green sulfur bacteria, overview) [Teramura 2018]; evolution (genotyping of single copy gene encoding BchF in Proteobacteria, Acidobacteria, Chloroflexi, and Gemmatimonadetes. Phototrophic Chlorobi usually carry two or three paralogues of BchF, with a second form named BchV. The different versions of BchF in Chlorobi are thought to aid in the synthesis of enantiomeric forms of bacteriochlorophyll c, d, and e that are characteristic of this phylum. Bacteriochlorophyll a cannot be synthetized without BchF and because BchF is only and exclusively found in those bacteria that make bacteriochlorophyll a, the phylogeny of this enzyme is, in consequence, the most direct piece of evidence for the origin of phototrophy based on bacteriochlorophyll a. Phylogenetic analysis, overview. The ancestral form of BchF originated early during the evolution of bacteria at a point in time that predated the diversification of the major groups of anoxygenic phototrophs) [Cardona 2016]
Localisation in Chloracidobacterium thermophilum: membrane (BchF is predicted to have four transmembrane helices, suggesting that the later steps of bacteriochlorophyll a synthesis occur within the membrane) [Cardona 2016]
pH optimum in Chloracidobacterium thermophilum: 7.8 (assay at) [Teramura 2018]
Temperature optimum in Chloracidobacterium thermophilum: 35 °C (assay at) [Teramura 2018]
Cloning in Chloracidobacterium thermophilum: gene bchF, recombinant overexpression in Escherichia coli strain BL21(DE3) [Teramura 2018]; single copy gene, genotyping of BchF in Proteobacteria, Acidobacteria, Chloroflexi, and Gemmatimonadetes, phylogenetic analysis [Cardona 2016]
Names used in Chloracidobacterium thermophilum: bacterial 3-vinyl hydratase [Teramura 2018]; bchF [Teramura 2018, Cardona 2016]; craBchF [Teramura 2018]; 2-vinyl bacteriochlorophyllide hydratase (UniProt) [Cardona 2016]; 3-vinyl-bacteriochlorophyll hydratase [Cardona 2016]; Cabther_B0080 [Cardona 2016]

Protein in Chlorobaculum limnaeum: A0A1D8D5T2 (the organism contains three active enzyme homologues, ClimR0003, ClimR0008, and ClimR0017) [Teramura 2018]
Natural substrates and products in Chlorobaculum limnaeum: 3-deacetyl-3-vinyl-bacteriochlorophyllide a + H2O -> 3-deacetyl-3-(1-hydroxyethyl)-bacteriochlorophyllide a [Teramura 2018]; a 3-(1-hydroxyethyl) bacteriochlorophyllide d -> a 3-vinyl bacteriochlorophyllide d + H2O (when 3V-bacteriochlorophyllide a is used as a substrate, all enzyme homoluges are effective in in vitro hydration) [Teramura 2018]; chlorophyllide a + H2O -> 3-devinyl-3-(1-hydroxyethyl)-chlorophyllide a [Teramura 2018]
Substrates and products in Chlorobaculum limnaeum: 3-vinyl bacteriochlorophyllide d + H2O -> (3R)-(1-hydroxyethyl) bacteriochlorophyllide d + (3S)-(1-hydroxyethyl) bacteriochlorophyllide d (reaction mixture of Zn-3V-[E,M] or Zn-3V-[E,E]/[P,E]/[I,E]bacteriopheophorbide d homologues, overview) [Teramura 2018]
Metals and ions in Chlorobaculum limnaeum: Zn2+ (required, substrate-bound) [Teramura 2018]
Function in Chlorobaculum limnaeum: physiological function (a chlorosome is a large and efficient light-harvesting antenna system found in some photosynthetic bacteria. This system comprises self-aggregates of bacteriochlorophyll (BChl) c, d, or e possessing a chiral 1-hydroxyethyl group at the 3-position, which plays a key role in the formation of the supramolecule. Biosynthesis of chlorosomal pigments involves stereoselective conversion of 3-vinyl group to 3-(1-hydroxyethyl) group facilitated by a 3-vinyl hydratase. This 3-vinyl hydration also occurs in BChl a biosynthesis, followed by oxidation that introduces an acetyl group at the 3-position catalyzed by 3-vinyl hydratases. Analysis of the biosynthetic pathway of BChl a and other chlorosomal pigments considering the substrate specificity and stereoselectivity, and comparisons of by 3-vinyl hydratases derived from green sulfur bacteria, overview) [Teramura 2018]
pH optimum in Chlorobaculum limnaeum: 7.8 (assay at) [Teramura 2018]
Temperature optimum in Chlorobaculum limnaeum: 35 °C (assay at) [Teramura 2018]
Cloning in Chlorobaculum limnaeum: gene bchF, recombinant overexpression in Escherichia coli strain BL21(DE3) [Teramura 2018]
Names used in Chlorobaculum limnaeum: bacterial 3-vinyl hydratase [Teramura 2018]; ClimR0003 [Teramura 2018]; ClimR0008 [Teramura 2018]; ClimR0017 [Teramura 2018]

Protein in Chloroflexus aurantiacus: studied in [Teramura 2018]
Natural substrates and products in Chloroflexus aurantiacus: 3-deacetyl-3-vinyl-bacteriochlorophyllide a + H2O -> 3-deacetyl-3-(1-hydroxyethyl)-bacteriochlorophyllide a [Teramura 2018]; a 3-(1-hydroxyethyl) bacteriochlorophyllide d -> a 3-vinyl bacteriochlorophyllide d + H2O (when 3V-bacteriochlorophyllide a is used as a substrate, the enzyme is effective in in vitro hydration) [Teramura 2018]; chlorophyllide a + H2O -> 3-devinyl-3-(1-hydroxyethyl)-chlorophyllide a [Teramura 2018]
Substrates and products in Chloroflexus aurantiacus: 3-vinyl bacteriochlorophyllide d + H2O -> (3R)-(1-hydroxyethyl) bacteriochlorophyllide d + (3S)-(1-hydroxyethyl) bacteriochlorophyllide d (reaction mixture of Zn-3V-[E,M] or Zn-3V-[E,E]/[P,E]/[I,E]bacteriopheophorbide d homologues, overview) [Teramura 2018]; the enzyme BchF produces an approximately 9:1 mixture of 31R- and S-epimers of the product [Teramura 2018]
Metals and ions in Chloroflexus aurantiacus: Zn2+ (required, substrate-bound) [Teramura 2018]
Function in Chloroflexus aurantiacus: physiological function (a chlorosome is a large and efficient light-harvesting antenna system found in some photosynthetic bacteria. This system comprises self-aggregates of bacteriochlorophyll (BChl) c, d, or e possessing a chiral 1-hydroxyethyl group at the 3-position, which plays a key role in the formation of the supramolecule. Biosynthesis of chlorosomal pigments involves stereoselective conversion of 3-vinyl group to 3-(1-hydroxyethyl) group facilitated by a 3-vinyl hydratase. This 3-vinyl hydration also occurs in BChl a biosynthesis, followed by oxidation that introduces an acetyl group at the 3-position catalyzed by 3-vinyl hydratases. Analysis of the biosynthetic pathway of bacteriochlorophyll a and other chlorosomal pigments considering the substrate specificity and stereoselectivity, and comparisons of by 3-vinyl hydratases derived from green sulfur bacteria, overview. Chloroflexus aurantiacus possesses a 2:1 mixture of R/S[E,M]BChls c) [Teramura 2018]
pH optimum in Chloroflexus aurantiacus: 7.8 (assay at) [Teramura 2018]
Temperature optimum in Chloroflexus aurantiacus: 35 °C (assay at) [Teramura 2018]
Cloning in Chloroflexus aurantiacus: gene bchF, recombinant overexpression in Escherichia coli strain BL21(DE3) [Teramura 2018]
Names used in Chloroflexus aurantiacus: bacterial 3-vinyl hydratase [Teramura 2018]; bchF [Teramura 2018]; cfxBchF [Teramura 2018]

Protein in Chlorobaculum tepidum ATCC 49652 / DSM 12025 / NBRC 103806 / TLS: bchV (Q8KBL0) [Lange 2015b, Harada 2015b, Teramura 2018]
Natural substrates and products in Chlorobaculum tepidum ATCC 49652 / DSM 12025 / NBRC 103806 / TLS: a 3-(1-hydroxyethyl) bacteriochlorophyllide a -> a 3-vinyl bacteriochlorophyllide a + H2O [Lange 2015b]; 3-vinyl bacteriochlorophyllide a + H2O -> (31RS)-3-(1-hydroxyethyl) bacteriochlorophyllide a (high activity, preferred substrate) [Harada 2015b]; 3-vinyl bacteriochlorophyllide c + H2O -> (31RS)3-(1-hydroxyethyl) bacteriochlorophyllide c [Harada 2015b]; 3-vinyl-8,12-diethyl-bacteriochlorophyllide d + H2O -> (31R)-(1-hydroxyethyl)-8,12-diethyl-bacteriochlorophyllide d [Harada 2015b]; 3-vinyl-8-ethyl-12-methyl-bacteriochlorophyllide d + H2O -> (31R)-(1-hydroxyethyl)-8-ethyl-12-methyl-bacteriochlorophyllide d [Harada 2015b]; 3-deacetyl-3-vinyl-bacteriochlorophyllide a + H2O -> 3-deacetyl-3-(1-hydroxyethyl)-bacteriochlorophyllide a [Teramura 2018]; chlorophyllide a + H2O -> 3-devinyl-3-(1-hydroxyethyl)-chlorophyllide a [Teramura 2018]
Substrates and products in Chlorobaculum tepidum ATCC 49652 / DSM 12025 / NBRC 103806 / TLS: coupled enzymatic assays of BchF and BchC are initiated in an anoxic chamber, using either crude cellular BchF and BchC extracts or alternatively a BchF extract and the purified BchC protein, with dithionite as an artificial electron donor (NAD+/NADP+ in in vivo assays), dithiothreitol, ATP, and an ATP-regenerating system (creatine phosphate and creatine phosphokinase) for the analysis of BchC (EC 1.1.1.396) substrate specificity, overview [Lange 2015b]; in vitro activity measurements with crude enzyme extract [Harada 2015b]; 12-methylated 3-vinyl bacteriochlorophyllide d + H2O -> ? (the enzyme forms a 31-epimeric mixture of Zn-R/S[E,E]bacteriopheophorbide d) [Teramura 2018]; 3-vinyl bacteriochlorophyllide d + H2O -> (3R)-(1-hydroxyethyl) bacteriochlorophyllide d + (3S)-(1-hydroxyethyl) bacteriochlorophyllide d (reaction mixture of Zn-3V-[E,M] or Zn-3V-[E,E]/[P,E]/[I,E]bacteriopheophorbide d homologues, overview) [Teramura 2018]; both BchF and BchV from Chlorobaculum tepidum catalyze in vitro hydration of the 3-vinyl group of Zn-3V-[E,M]bacteriopheophorbide d. The reaction of Zn-3V-[E,E]bacteriopheophorbide d, the 121-methylated derivative of Zn-3V-[E,M]bacteriopheophorbides d, shows two products assigned to a 31-epimeric mixture of Zn-R/S[E,E]bacteriopheophorbide d. The R-epimeric product is predominant. Zn-3V-[P,E]bacteriopheophorbide d, the homologue methylated at the 82-position of Zn-3V-[E,E]bacteriopheophorbide d as a substrate gives similar results to that of Zn-3V-[E,E]bacteriopheophorbide d. Both BchF and BchV hydrate Zn-3V-[P,E]bacteriopheophorbide d stereoselectively and produce Zn-R[P,E]bacteriopheophorbide d as a major product and Zn-S[P,E]bacteriopheophorbide d as a minor one. With one more 82-methylated pigment, Zn-3V-[I,E]bacteriopheophorbide d, both BchF and BchV hydrate the 3-vinyl group of the substrate. No activity of BchF or BchV with Zn-3V-[I,E]bacteriopheophorbide c, the 20-methylated derivative of Zn-3V-[I,E]bacteriopheophorbide d. BchF and BchV can recognize the Pi-conjugated system as their substrate and 17,18-dihydrogenation of porphyrin to chlorin Pi-system is necessary for the substrate of BchF- and BchV-hydration, BchF is active with chlorin and bacteriochlorin in the Pi-conjugate, while BchV is only active with chlorin in the Pi-conjugate, both do not use the porphyrin Pi-conjugate, overview [Teramura 2018]

Protein in Cereibacter sphaeroides: studied in [Pudek 1975]; bchF (Q53222) [Ortega-Ramos 2018]
Natural substrates and products in Cereibacter sphaeroides: 3-vinyl bacteriochlorophyllide a + H2O <=> 3-(1-hydroxyethyl) bacteriochlorophyllide a [Ortega-Ramos 2018]; bacteriochlorophyllide g + H2O <=> 3-(1-hydroxyethyl) bacteriochlorophyllide g [Ortega-Ramos 2018]
Function in Cereibacter sphaeroides: physiological function (a bacteriochlorophyll-less mutant of Rhodopseudomonas sphaeroides excretes tetrapyrrole-protein complex into the incubation medium. The major pigment of the complex is 2-desacetyl-2-vinylbacteriopheophorbide, indicating the existence of an alternate pathway of bacteriochlorophyll synthesis. This implies that reduction from the chlorin to the tetrahydroporphyrin stage can occur either before or after hydration of the 2-vinyl substituent of chlorophyllide a to an a-hydroxyethyl group. The mutant is presumably deficient in the enzyme responsible for hydration of the 2-vinyl to the 2-alpha-hydroxyethyl group) [Pudek 1975]; malfunction (deletion of gene bchF in a bacteriochlorophyll (BChl) b-producing strain of Rhodobacter sphaeroides leads to the production of an analogue of bacteriochlorophyllide g, BChl gP, where P is phytyl, rather than the native BChl aP. In the bchF-deletion mutant, hydration of the C3-vinyl group in 3-vinyl bacteriochlorophyllide a is blocked, but this precursor can be esterified with phytol. Enzyme BchF deletion- in the DELTAbciA/bchXYZBv background results in formation of BChl g esterified with phytol (BChl gP). Pigment analysis in several bch mutants, overview) [Ortega-Ramos 2018]; metabolism (the enzyme is involved in the biosynthetic pathways of different baceriochlorophyllides, e.g. a and g, overview) [Ortega-Ramos 2018]; physiological function (gene bchF encodes an enzyme responsible for the hydration of the C3-vinyl group of a precursor of bacteriochlorophylls) [Ortega-Ramos 2018]
Variants in Cereibacter sphaeroides: deletion of gene bchF in a BChl b-producing strain of Rhodobacter sphaeroides leads to the production of an analogue of bacteriochlorophyllide g, BChl gP, where P is phytyl, rather than the native BChl aP. In the bchF-deletion mutant, hydration of the C3-vinyl group in 3-vinyl bacteriochlorophyllide a is blocked, but this precursor can be esterified with phytol. Enzyme BchF deletion- in the DELTAbciA/bchXYZBv background results in formation of BChl g esterified with phytol (BChl gP) [Ortega-Ramos 2018]
Names used in Cereibacter sphaeroides: 2-vinyl bacteriochlorophyllide hydratase (UniProt) [Ortega-Ramos 2018]; bchF [Ortega-Ramos 2018]; BchF hydratase [Ortega-Ramos 2018]

References:
[Pudek 1975] Pudek, M.; Richards, W. A possible alternate pathway of bacteriochlorophyll biosynthesis in a mutant of Rhodopseudomonas sphaeroides (1975), Biochemistry, 14, 3132-3137.
[Lange 2015a] Lange, C.; Kiesel, S.; Peters, S.; Virus, S.; Scheer, H.; Jahn, D.; Moser, J. Broadened substrate specificity of 3-hydroxyethyl bacteriochlorophyllide a dehydrogenase (BchC) indicates a new route for the biosynthesis of bacteriochlorophyll a (2015), J. Biol. Chem., 290, 19697-19709.
[Harada 2015a] Harada, J.; Teramura, M.; Mizoguchi, T.; Tsukatani, Y.; Yamamoto, K.; Tamiaki, H. Stereochemical conversion of C3-vinyl group to 1-hydroxyethyl group in bacteriochlorophyll c by the hydratases BchF and BchV: adaptation of green sulfur bacteria to limited-light environments (2015), Mol. Microbiol., 98, 1184-1198.
[Frigaard 2003] Frigaard, N.; Gomez Maqueo Chew, A.; Li, H.; Maresca, J.; Bryant, D. Chlorobium tepidum: insights into the structure, physiology, and metabolism of a green sulfur bacterium derived from the complete genome sequence (2003), Photosynth. Res., 78, 93-117.
[Ortega-Ramos 2018] Ortega-Ramos, M.; Canniffe, D.; Radle, M.; Neil Hunter, C.; Bryant, D.; Golbeck, J. Engineered biosynthesis of bacteriochlorophyll gF in Rhodobacter sphaeroides (2018), Biochim. Biophys. Acta, 1859, 501-509 .
[Lange 2015b] Lange, C.; Kiesel, S.; Peters, S.; Virus, S.; Scheer, H.; Jahn, D.; Moser, J. Broadened substrate specificity of 3-hydroxyethyl bacteriochlorophyllide a dehydrogenase (BchC) indicates a new route for the biosynthesis of bacteriochlorophyll a (2015), J. Biol. Chem., 290, 19697-19709 .
[Harada 2015b] Harada, J.; Teramura, M.; Mizoguchi, T.; Tsukatani, Y.; Yamamoto, K.; Tamiaki, H. Stereochemical conversion of C3-vinyl group to 1-hydroxyethyl group in bacteriochlorophyll c by the hydratases BchF and BchV adaptation of green sulfur bacteria to limited-light environments (2015), Mol. Microbiol., 98, 1184-1198 .
[Teramura 2016] Teramura, M.; Harada, J.; Tamiaki, H. In vitro stereospecific hydration activities of the 3-vinyl group of chlorophyll derivatives by BchF and BchV enzymes involved in bacteriochlorophyll c biosynthesis of green sulfur bacteria (2016), Photosynth. Res., 130, 33-45 .
[Teramura 2018] Teramura, M.; Harada, J.; Tamiaki, H. In vitro enzymatic assays of photosynthetic bacterial 3-vinyl hydratases for bacteriochlorophyll biosyntheses (2018), Photosynth. Res., 135, 319-328 .
[Cardona 2016] Cardona, T. Origin of bacteriochlorophyll a and the early diversification of photosynthesis (2016), PLoS ONE, 11, e0151250 .